RBK1 (SGD:S000000632)
GO-CAM causal activity model. Organism: Saccharomyces cerevisiae S288C.

Annotated activities:
- RBK1 has ribokinase activity; part of D-ribose catabolic process [PMID 28921561, PMID 41110570]
Other statements:
- RBK1 (located in cytoplasm) [PMID 14562095]
- RBK1 (located in nucleus) [PMID 14562095]